Organism: Mus musculus

Receptors in cell-cell communication lists:
1. Itgax+Itgb2: listed by Baccin 2020; membrane ligand; curators' verdict: correct; PMID 16988024

Ligand: Icam1|Icam4